Category: Adult-Onset Dystonias
Organism: Homo sapiens
Source: DisGeNet, disease

Members (7):
1. ALDH5A1, GLRA1, GNAL, KMT2B, PRKRA, THAP1, TOR1A